acetate and ATP formation from acetyl-CoA III

Organisms with evidence: Homo sapiens, Saccharomyces cerevisiae, Cupriavidus necator, Escherichia coli str. K-12 substr. MG1655
Source: MetaCyc

Reactions in order:
1. coenzyme A + acetate + ATP <=> acetyl-CoA + diphosphate + AMP (EC 6.2.1.1; ACETATE--COA-LIGASE-RXN)
   enzyme: acetyl-coA synthetase [Homo sapiens], encoded by ACAS2 (Q9NR19); inhibited by propanoate (competitive), acetoacetate (competitive); located in cytosol
   enzyme: acetyl CoA synthetase [Saccharomyces cerevisiae], encoded by ACS1 (YAL054C), ACS2 (YLR153C)
   enzyme: acetate:CoA ligase (AMP-forming) [Cupriavidus necator], encoded by acsA (H16_A2525); activated by 3-hydroxypropanoate (allosteric)
   enzyme: acetyl-CoA synthetase (AMP-forming) [Escherichia coli], encoded by acs (b4069); cofactors: Mg2+; located in cytosol

Genes (5): ACAS2, ACS1, ACS2, acsA, acs

Identifier: PWY-8328
Synonyms: acetic acid formation from acetyl-CoA III
Pathway class: Fermentation to Acetate
Expected taxonomic range: Bacteria
